# speF regulon

Organism: Xanthobacter autotrophicus Py2
Source: RegPrecise 3
Regulator type: RNA regulatory element
Size: 1 genes in 1 operons
Method: comparative genomics reconstruction; positions are relative to the first gene's start codon

Regulated operons:
Operon speF
  Element: CTTTGCCCAAATTCG... at -495 (score 111.2)
  speF (Xaut_2140): Ornithine decarboxylase (EC 4.1.1.17) / Arginine decarboxylase (EC 4.1.1.19)

Biological process: Ornithine degradation
Regulator family: RF00518
Regulog: speF - Rhizobiales
